Ubiquitin code in a snapshot
Non-proteolytic ubiquitylation in cellular signaling and human disease. Yongrong Liao, et al. Commun Biol. 2022;5:114. PMC8826416, F1

a Ubiquitylation is an ATP-dependent process that depends on the cooperative action of three sequential enzymes: Ub-activating enzyme (E1), Ub-conjugating enzyme (E2), and Ub E3 ligase (E3). Ub (magenta) is attached covalently to a lysine (K) residue of a substrate protein (dark blue) either through direct transfer from the E2 enzyme to the substrate, or through sequential transfer from the E2 enzyme to the E3 ligase and then to the substrate. b Ubiquitin can form eight different linkage types, using one of seven internal lysine residues (K6, K11, K27, K29, K33, K48, K63) or methionine at position 1 (M1). Specific Ub chains are capable to confer distinct functions of targeted substrates and thereby regulate different cellular processes. The functions illustrated here for each given type of Ub-chain are not restricted to the biological pathway depicted, but are rather representative examples chosen for simplicit.
